Source: MetaCyc pathway diagram

Processes:
1. O2 + H+ + NADH + toluene => NAD+ + 4-methylphenol + H2O
   catalysed by: toluene 4-monooxygenase (TbuV, TbuC, TbuB, toluene 3-monooxygenase hydroxylase β subunit, toluene 3-monooxygenase hydroxylase α subunit, TbuU); toluene-4-monooxygenase (TmoE, TmoF, TmoC, TmoD, TmoA, TmoB)
2. O2 + NADH + 4-methylphenol + H+ => H2O + 4-methylcatechol + NAD+
   catalysed by: toluene 4-monooxygenase (TbuV, TbuC, TbuB, toluene 3-monooxygenase hydroxylase β subunit, toluene 3-monooxygenase hydroxylase α subunit, TbuU)
3. 4-methylcatechol + O2 => H+ + (2Z,4E)-2-hydroxy-5-methyl-6-oxohexa-2,4-dienoate
   catalysed by: TbuE
4. H2O + (2Z,4E)-2-hydroxy-5-methyl-6-oxohexa-2,4-dienoate => (2Z)-2-hydroxypenta-2,4-dienoate + acetate + H+
   catalysed by: 2-hydroxy-6-oxohepta-2,4-dienoate hydrolase; TodF; 2-hydroxymuconate semialdehyde hydrolase
5. NADH + H+ + acetyl-CoA <=> NAD+ + coenzyme A + acetaldehyde
   catalysed by: CmtH; MhpF; aldehyde dehydrogenase; AdhE; acetaldehyde dehydrogenase; TodI; 133318 [chloroplast]; DmpF; AdhE (needs or is activated by NAD+, 3-pyridinecarboxaldehyde adenine dinucleotide, a thiol, Fe2+) (inhibited by AMP, benzaldehyde, ADP-D-ribose, guaiacol); EutE
6. acetaldehyde + pyruvate <=> (S)-4-hydroxy-2-oxopentanoate
   catalysed by: TodH; MhpE; CmtG; DmpG (needs or is activated by Mn2+) (inhibited by NADH, Zn2+); 4-hydroxy-2-oxovalerate aldolase; XylK
7. (S)-4-hydroxy-2-oxopentanoate => H2O + (2Z)-2-hydroxypenta-2,4-dienoate
   catalysed by: TodG; MhpD (needs or is activated by Mn2+) (inhibited by oxalate); XylJ; CnbE; 2-oxopent-4-enoate hydratase; AhdF (needs or is activated by Mg2+) (inhibited by Hg2+)

The pathway described above is: toluene degradation II (aerobic) (via 4-methylcatechol)

Identifier: PWY-5182
